iAM_Pf480: Transport, extracellular
Organism: Plasmodium falciparum 3D7
97 reactions and 22 genes.
The model file names no subsystems; reactions are grouped by the subsystem or pathway that their identifiers have in BiGG, VMH, KEGG or MetaCyc, so a group may be only a fragment of its pathway.

1. Octadecenoate  n C181  transport in via uniport
   Octadecenoate (n-C18:1) [extracellular space] ⇌ Octadecenoate (n-C18:1) [cytosol]

2. 5-Formyltetrahydrofolate uptake carrier, plasma membrane
   5-Formyltetrahydrofolate [extracellular space] + H+ [extracellular space] ⇌ 5-Formyltetrahydrofolate [cytosol] + H+ [cytosol]
   Genes: FT2 [PF3D7_1116500]

3. Major Facilitator(MFS) TCDB:2.A.1.44.1
   L-Asparagine [extracellular space] ⇌ L-Asparagine [cytosol]
   Genes: AAT1 [PF3D7_0629500] or PF3D7_1208400 or ICM1 [PF3D7_1231400] or PF3D7_0209600 or GEP1 [PF3D7_0515500] or PF3D7_1132500

4. Diffusion of aspartate into blood
   L-Aspartate [cytosol] ⇌ L-Aspartate [extracellular space]

5. ATPase  cytosolic, EC 3.6.1.5, 3.6.3.34, 3.6.3.20, 3.6.3.53, 3.6.3.8, 3.6.3.32, 3.6.4.12, 3.6.3.48, 3.6.3.40, 3.6.3.9, 3.6.3.23, 3.6.3.22, 3.6.3.54, 3.6.3.1, 3.6.1.8, 3.6.3.29, 3.6.3.17, 3.6.3.50, 3.6.3.39, 3.6.3.19, 3.6.3.4, 3.6.3.35, 3.6.3.16, 3.6.4.4, 3.6.3.37, 3.6.4.8, 3.6.3.31, 3.6.3.6, 3.6.4.5, 3.6.3.52, 3.6.3.2, 3.6.3.14, 3.6.3.51, 3.6.3.25, 3.6.3.38, 3.6.3.33, 3.6.3.43, 3.6.4.10, 3.6.4.13, 3.6.3.3, 3.6.3.10, 3.6.3.24, 3.6.3.44, 3.6.3.15, 3.6.3.5, 3.6.1.3, 3.6.1.15, 3.6.4.2, 3.6.4.3, 3.6.3.42, 3.6.3.11, 3.6.3.28, 3.6.3.30, 3.6.4.1, 3.6.4.11, 3.6.3.47, 3.6.4.6, 3.6.3.36, 3.6.3.21, 3.6.3.12, 3.6.3.18, 3.6.3.26, 3.6.3.27, 3.6.3.7, 3.6.4.9, 3.6.4.7, 3.6.3.46, 3.6.3.41, 3.6.3.49
   ATP [cytosol] + H2O [cytosol] → ADP [cytosol] + H+ [extracellular space] + Phosphate [cytosol]

6. Acetate transporter
   Acetate [extracellular space] ⇌ Acetate [cytosol]

7. Adenine transport via diffusion
   Adenine [extracellular space] ⇌ Adenine [cytosol]
   Genes: NT1 [PF3D7_1347200]

8. Adenosine facilated transport in cytosol
   Adenosine [extracellular space] ⇌ Adenosine [cytosol]
   Genes: NT1 [PF3D7_1347200]

9. D lactate transport via proton symport
   H+ [extracellular space] + D-Lactate [extracellular space] ⇌ H+ [cytosol] + D-Lactate [cytosol]
   Genes: PF3D7_0210300 or PF3D7_0926400

10. Transport of Alanine via Pat4
   L-Alanine [extracellular space] ⇌ L-Alanine [cytosol]
   Genes: AAT1 [PF3D7_0629500] or PF3D7_1208400 or ICM1 [PF3D7_1231400] or PF3D7_0209600 or GEP1 [PF3D7_0515500] or PF3D7_1132500

11. Amino Acid-Polyamine-Organocation (APC) TCDB:2.A.3.8.1
   L-Alanine [extracellular space] + L-Isoleucine [cytosol] ⇌ L-Alanine [cytosol] + L-Isoleucine [extracellular space]

12. Amino Acid-Polyamine-Organocation (APC) TCDB:2.A.3.8.1
   L-Alanine [extracellular space] + L-Leucine [cytosol] ⇌ L-Alanine [cytosol] + L-Leucine [extracellular space]

13. Amino Acid-Polyamine-Organocation (APC) TCDB:2.A.3.8.1
   L-Alanine [extracellular space] + L-Methionine [cytosol] ⇌ L-Alanine [cytosol] + L-Methionine [extracellular space]

14. L-alanine/glutamine reversible exchange
   L-Alanine [extracellular space] + L-Glutamine [cytosol] ⇌ L-Alanine [cytosol] + L-Glutamine [extracellular space]
   Genes: ICM1 [PF3D7_1231400] or PF3D7_1208400 or AAT1 [PF3D7_0629500] or GEP1 [PF3D7_0515500] or PF3D7_0209600 or PF3D7_1132500

15. L-alanine/glycine reversible exchange
   L-Alanine [extracellular space] + Glycine [cytosol] ⇌ L-Alanine [cytosol] + Glycine [extracellular space]
   Genes: ICM1 [PF3D7_1231400] or PF3D7_1208400 or AAT1 [PF3D7_0629500] or GEP1 [PF3D7_0515500] or PF3D7_0209600 or PF3D7_1132500

16. Glycinetransport viafacilitatediffusion
   Glycine [extracellular space] ⇌ Glycine [cytosol]
   Genes: AAT1 [PF3D7_0629500] or PF3D7_1208400 or ICM1 [PF3D7_1231400] or PF3D7_0209600 or GEP1 [PF3D7_0515500] or PF3D7_1132500

17. L-cysteine/glycine exchanger
   L-Cysteine [cytosol] + Glycine [extracellular space] ⇌ L-Cysteine [extracellular space] + Glycine [cytosol]
   Genes: ICM1 [PF3D7_1231400] or PF3D7_1208400 or AAT1 [PF3D7_0629500] or GEP1 [PF3D7_0515500] or PF3D7_0209600 or PF3D7_1132500

18. L-cysteine transport via diffusion (extracellular to cytosol)
   L-Cysteine [extracellular space] ⇌ L-Cysteine [cytosol]
   Genes: AAT1 [PF3D7_0629500] or PF3D7_1208400 or ICM1 [PF3D7_1231400] or PF3D7_0209600 or GEP1 [PF3D7_0515500] or PF3D7_1132500

19. L-cysteine/L-glutamine reversible exchanger
   L-Cysteine [extracellular space] + L-Glutamine [cytosol] ⇌ L-Cysteine [cytosol] + L-Glutamine [extracellular space]
   Genes: ICM1 [PF3D7_1231400] or PF3D7_1208400 or AAT1 [PF3D7_0629500] or GEP1 [PF3D7_0515500] or PF3D7_0209600 or PF3D7_1132500

20. L-glutamine transport via diffusion
   L-Glutamine [extracellular space] ⇌ L-Glutamine [cytosol]
   Genes: AAT1 [PF3D7_0629500] or PF3D7_1208400 or ICM1 [PF3D7_1231400] or PF3D7_0209600 or GEP1 [PF3D7_0515500] or PF3D7_1132500

21. L-Serine/Glutamine reversible exchange
   L-Glutamine [cytosol] + L-Serine [extracellular space] ⇌ L-Glutamine [extracellular space] + L-Serine [cytosol]
   Genes: ICM1 [PF3D7_1231400] or PF3D7_1208400 or AAT1 [PF3D7_0629500] or GEP1 [PF3D7_0515500] or PF3D7_0209600 or PF3D7_1132500

22. L-threonine/glycine reversible exchange
   L-Glutamine [cytosol] + L-Threonine [extracellular space] ⇌ L-Glutamine [extracellular space] + L-Threonine [cytosol]
   Genes: AAT1 [PF3D7_0629500] or PF3D7_1208400 or ICM1 [PF3D7_1231400] or PF3D7_0209600 or GEP1 [PF3D7_0515500] or PF3D7_1132500

23. Major Facilitator(MFS) TCDB:2.A.1.44.1
   L-Threonine [extracellular space] ⇌ L-Threonine [cytosol]
   Genes: AAT1 [PF3D7_0629500] or PF3D7_1208400 or ICM1 [PF3D7_1231400] or PF3D7_0209600 or GEP1 [PF3D7_0515500] or PF3D7_1132500

24. L-threonine/glycine reversible exchange
   Glycine [cytosol] + L-Threonine [extracellular space] ⇌ Glycine [extracellular space] + L-Threonine [cytosol]
   Genes: AAT1 [PF3D7_0629500] or PF3D7_1208400 or ICM1 [PF3D7_1231400] or PF3D7_0209600 or GEP1 [PF3D7_0515500] or PF3D7_1132500

25. L-Serine/Glycine reversible exchange
   Glycine [cytosol] + L-Serine [extracellular space] ⇌ Glycine [extracellular space] + L-Serine [cytosol]
   Genes: AAT1 [PF3D7_0629500] or PF3D7_1208400 or ICM1 [PF3D7_1231400] or PF3D7_0209600 or GEP1 [PF3D7_0515500] or PF3D7_1132500

26. Major Facilitator(MFS) TCDB:2.A.1.44.1
   L-Serine [extracellular space] ⇌ L-Serine [cytosol]
   Genes: AAT1 [PF3D7_0629500] or PF3D7_1208400 or ICM1 [PF3D7_1231400] or PF3D7_0209600 or GEP1 [PF3D7_0515500] or PF3D7_1132500

27. L-threonine/glycine reversible exchange
   Glycine [cytosol] + L-Threonine [extracellular space] → Glycine [extracellular space] + L-Threonine [cytosol]
   Genes: NT4 [PF3D7_0103200] or NT2 [PF3D7_0824400] or NT1 [PF3D7_1347200] or NT3 [PF3D7_1469400]

28. Amino Acid-Polyamine-Organocation (APC) TCDB:2.A.3.8.1
   L-Isoleucine [cytosol] + L-Methionine [extracellular space] ⇌ L-Isoleucine [extracellular space] + L-Methionine [cytosol]

29. L-isoleucine transport via diffusion (extracellular to cytosol)
   L-Isoleucine [extracellular space] ⇌ L-Isoleucine [cytosol]
   Genes: AAT1 [PF3D7_0629500] or PF3D7_1208400 or ICM1 [PF3D7_1231400] or PF3D7_0209600 or GEP1 [PF3D7_0515500] or PF3D7_1132500

30. Transport of L-Isoleucine by LAT1 in association with 4F2hc, across the apical surface of the memebranes and Amino Acid-Polyamine-Organocation (APC) TCDB:2.A.3.8.1
   L-Isoleucine [extracellular space] + L-Leucine [cytosol] ⇌ L-Isoleucine [cytosol] + L-Leucine [extracellular space]

31. L-leucine transport via diffusion
   L-Leucine [extracellular space] ⇌ L-Leucine [cytosol]
   Genes: AAT1 [PF3D7_0629500] or PF3D7_1208400 or ICM1 [PF3D7_1231400] or PF3D7_0209600 or GEP1 [PF3D7_0515500] or PF3D7_1132500

32. Methionine/Leucine exchange (Met in)
   L-Leucine [cytosol] + L-Methionine [extracellular space] ⇌ L-Leucine [extracellular space] + L-Methionine [cytosol]

33. L-methionine transport via diffusion (extracellular to cytosol)
   L-Methionine [extracellular space] ⇌ L-Methionine [cytosol]
   Genes: AAT1 [PF3D7_0629500] or PF3D7_1208400 or ICM1 [PF3D7_1231400] or PF3D7_0209600 or GEP1 [PF3D7_0515500] or PF3D7_1132500

34. Fatty acid transport via diffusion
   Arachidonic acid [extracellular space] ⇌ Arachidonic acid [cytosol]

35. Iron  II  transport
   Fe2+ [extracellular space] ⇌ Fe2+ [cytosol]
   Genes: ZIP1 [PF3D7_0609100]

36. Guanosine facilated transport in cytosol
   Guanosine [extracellular space] ⇌ Guanosine [cytosol]
   Genes: NT1 [PF3D7_1347200]

37. Choline uniport
   Choline [extracellular space] → Choline [cytosol]

38. D-fructose transport in via uniport
   D-Fructose [extracellular space] → D-Fructose [cytosol]
   Genes: HT1 [PF3D7_0204700]

39. Chloride transport via bicarbonate countertransport
   Chloride [extracellular space] + 2 Bicarbonate [cytosol] → Chloride [cytosol] + 2 Bicarbonate [extracellular space]
   Genes: SulP [PF3D7_1471200]

40. CO2 transporter via diffusion
   CO2 [extracellular space] ⇌ CO2 [cytosol]

41. Guanine transport
   Guanine [extracellular space] ⇌ Guanine [cytosol]
   Genes: NT1 [PF3D7_1347200]

42. H2O transport via diffusion
   H2O [extracellular space] ⇌ H2O [cytosol]
   Genes: AQP [PF3D7_1132800]

43. Glucose transport  uniport
   D-Glucose [extracellular space] → D-Glucose [cytosol]
   Genes: HT1 [PF3D7_0204700]

44. Hexadecanoate  n C160  transport in via uniport
   Hexadecanoate (n-C16:0) [extracellular space] ⇌ Hexadecanoate (n-C16:0) [cytosol]

45. Glycerol transport via channel
   Glycerol [cytosol] ⇌ Glycerol [extracellular space]
   Genes: AQP [PF3D7_1132800]

46. Cytosine transport via facilated diffusion
   Cytosine [extracellular space] ⇌ Cytosine [cytosol]
   Genes: NT1 [PF3D7_1347200]

47. L-histidine transport via diffusion (extracellular to cytosol)
   L-Histidine [extracellular space] ⇌ L-Histidine [cytosol]
   Genes: AAT1 [PF3D7_0629500] or PF3D7_1208400 or ICM1 [PF3D7_1231400] or PF3D7_0209600 or GEP1 [PF3D7_0515500] or PF3D7_1132500

48. LYStiDF
   L-Lysine [extracellular space] ⇌ L-Lysine [cytosol]
   Genes: AAT1 [PF3D7_0629500] or PF3D7_1208400 or ICM1 [PF3D7_1231400] or PF3D7_0209600 or GEP1 [PF3D7_0515500] or PF3D7_1132500

49. Hypoxanthine transport
   Hypoxanthine [extracellular space] ⇌ Hypoxanthine [cytosol]
   Genes: NT1 [PF3D7_1347200]

50. Mannose transport (uniport)
   D-Mannose [extracellular space] → D-Mannose [cytosol]
   Genes: HT1 [PF3D7_0204700]

51. Inosine transport (diffusion)
   Inosine [extracellular space] ⇌ Inosine [cytosol]
   Genes: NT1 [PF3D7_1347200]

52. L lactate reversible transport via proton symport
   H+ [extracellular space] + L-Lactate [extracellular space] ⇌ H+ [cytosol] + L-Lactate [cytosol]
   Genes: PF3D7_0926400 or PF3D7_0210300

53. Linoleic acid (n-C18:2) transport in via diffusion
   Linoleic acid (all cis C18:2) n-6 [extracellular space] ⇌ Linoleic acid (all cis C18:2) n-6 [cytosol]

54. Octadecanoate  n C180  transport in via uniport
   Octadecanoate (n-C18:0) [extracellular space] ⇌ Octadecanoate (n-C18:0) [cytosol]

55. Phosphate mitochondrial transport via proton symport
   2 H+ [cytosol] + Phosphate [cytosol] ⇌ 2 H+ [mitochondria] + Phosphate [mitochondria]
   Genes: PIC [PF3D7_1202200]

56. Phosphate transport in/out via two Na+ symporter
   2 Sodium [extracellular space] + Phosphate [extracellular space] ⇌ 2 Sodium [cytosol] + Phosphate [cytosol]
   Genes: PiT [PF3D7_1340900]

57. L-phenylalanine transport via diffusion (extracellular to cytosol)
   L-Phenylalanine [extracellular space] ⇌ L-Phenylalanine [cytosol]
   Genes: AAT1 [PF3D7_0629500] or PF3D7_1208400 or ICM1 [PF3D7_1231400] or PF3D7_0209600 or GEP1 [PF3D7_0515500] or PF3D7_1132500

58. Methylglyoxal transport (cytosol to extracellular)
   Methylglyoxal [cytosol] ⇌ Methylglyoxal [extracellular space]
   Genes: AQP [PF3D7_1132800]

59. Pantothenate reversible transport via proton symport
   H+ [extracellular space] + (R)-Pantothenate [extracellular space] ⇌ H+ [cytosol] + (R)-Pantothenate [cytosol]
   Genes: PF3D7_1104800

60. Nicotinic acid transport
   Nicotinate [extracellular space] ⇌ Nicotinate [cytosol]

61. Pyruvate transport in via proton symport
   H+ [extracellular space] + Pyruvate [extracellular space] ⇌ H+ [cytosol] + Pyruvate [cytosol]
   Genes: PF3D7_0926400 or PF3D7_0210300

62. Postulated transport reaction
   Riboflavin [extracellular space] ⇌ Riboflavin [cytosol]

63. Transport of Proline via Pat4
   L-Proline [extracellular space] ⇌ L-Proline [cytosol]
   Genes: AAT1 [PF3D7_0629500] or PF3D7_1208400 or ICM1 [PF3D7_1231400] or PF3D7_0209600 or GEP1 [PF3D7_0515500] or PF3D7_1132500

64. Nicotinamide acid uptake
   Nicotinamide [extracellular space] ⇌ Nicotinamide [cytosol]

65. Thymd transport
   Thymidine [extracellular space] ⇌ Thymidine [cytosol]
   Genes: NT1 [PF3D7_1347200]

66. Thymine reversible transport via facilated diffusion
   Thymine [extracellular space] ⇌ Thymine [cytosol]
   Genes: NT1 [PF3D7_1347200]

67. Ammonia reversible transport
   Ammonium [extracellular space] ⇌ Ammonium [cytosol]
   Genes: AQP [PF3D7_1132800]

68. L-tryptophan transport
   L-Tryptophan [extracellular space] ⇌ L-Tryptophan [cytosol]
   Genes: AAT1 [PF3D7_0629500] or PF3D7_1208400 or ICM1 [PF3D7_1231400] or PF3D7_0209600 or GEP1 [PF3D7_0515500] or PF3D7_1132500

69. Fatty acid transport
   Tetradecanoate (n-C14:0) [extracellular space] ⇌ Tetradecanoate (n-C14:0) [cytosol]

70. L-tyrosine transport
   L-Tyrosine [extracellular space] ⇌ L-Tyrosine [cytosol]
   Genes: AAT1 [PF3D7_0629500] or PF3D7_1208400 or ICM1 [PF3D7_1231400] or PF3D7_0209600 or GEP1 [PF3D7_0515500] or PF3D7_1132500

71. S adenosyl L methionine transport in via proton symport
   S-Adenosyl-L-methionine [extracellular space] + H+ [extracellular space] → S-Adenosyl-L-methionine [cytosol] + H+ [cytosol]
   Genes: ICM1 [PF3D7_1231400] or PF3D7_1208400 or AAT1 [PF3D7_0629500] or GEP1 [PF3D7_0515500] or PF3D7_0209600 or PF3D7_1132500

72. CAMP transport (ATP-dependent)
   ATP [cytosol] + CAMP [cytosol] + H2O [cytosol] → ADP [cytosol] + CAMP [extracellular space] + H+ [cytosol] + Phosphate [cytosol]
   Genes: NT4 [PF3D7_0103200] or NT2 [PF3D7_0824400] or NT1 [PF3D7_1347200] or NT3 [PF3D7_1469400]

73. CGMP transport (ATP-dependent)
   3',5'-Cyclic GMP [cytosol] + ATP [cytosol] + H2O [cytosol] → 3',5'-Cyclic GMP [extracellular space] + ADP [cytosol] + H+ [cytosol] + Phosphate [cytosol]
   Genes: NT4 [PF3D7_0103200] or NT2 [PF3D7_0824400] or NT1 [PF3D7_1347200] or NT3 [PF3D7_1469400]

74. Phosphate reversible transport via symport
   H+ [extracellular space] + Phosphate [extracellular space] ⇌ H+ [cytosol] + Phosphate [cytosol]
   Genes: PiT [PF3D7_1340900]

75. Deoxyadenosine transport via diffusion
   Deoxyadenosine [extracellular space] ⇌ Deoxyadenosine [cytosol]
   Genes: NT4 [PF3D7_0103200] or NT2 [PF3D7_0824400] or NT1 [PF3D7_1347200] or NT3 [PF3D7_1469400]

76. Deoyguanosine transport via diffusion
   Deoxyguanosine [extracellular space] ⇌ Deoxyguanosine [cytosol]
   Genes: NT4 [PF3D7_0103200] or NT2 [PF3D7_0824400] or NT1 [PF3D7_1347200] or NT3 [PF3D7_1469400]

77. O2 transport  diffusion
   O2 [extracellular space] ⇌ O2 [cytosol]

78. Deoxyinosine transport via diffusion
   Deoxyinosine [extracellular space] ⇌ Deoxyinosine [cytosol]
   Genes: NT4 [PF3D7_0103200] or NT2 [PF3D7_0824400] or NT1 [PF3D7_1347200] or NT3 [PF3D7_1469400]

79. DTTP reversible uniport
   DTTP [extracellular space] ⇌ DTTP [cytosol]
   Genes: NT4 [PF3D7_0103200] or NT2 [PF3D7_0824400] or NT1 [PF3D7_1347200] or NT3 [PF3D7_1469400]

80. Uracil transport via facilated diffusion
   Uracil [extracellular space] ⇌ Uracil [cytosol]
   Genes: NT1 [PF3D7_1347200]

81. Uridine facilated transport in cytosol
   Uridine [extracellular space] ⇌ Uridine [cytosol]
   Genes: NT1 [PF3D7_1347200]

82. L-valine transport via diffusion (extracellular to cytosol)
   L-Valine [extracellular space] ⇌ L-Valine [cytosol]
   Genes: AAT1 [PF3D7_0629500] or PF3D7_1208400 or ICM1 [PF3D7_1231400] or PF3D7_0209600 or GEP1 [PF3D7_0515500] or PF3D7_1132500

83. Xanthine reversible transport
   Xanthine [extracellular space] ⇌ Xanthine [cytosol]
   Genes: NT4 [PF3D7_0103200] or NT2 [PF3D7_0824400] or NT1 [PF3D7_1347200] or NT3 [PF3D7_1469400]

84. D sorbitol transport via passive diffusion
   D-Sorbitol [extracellular space] ⇌ D-Sorbitol [cytosol]

85. Succinate transport via proton symport
   H+ [extracellular space] + Succinate [extracellular space] ⇌ H+ [cytosol] + Succinate [cytosol]

86. Cholesterol efflux (ATP depedent)
   ATP [cytosol] + Chsterol c [cytosol] + H2O [cytosol] → ADP [cytosol] + Chsterol c [extracellular space] + H+ [cytosol] + Phosphate [cytosol]

87. Propionate transport, diffusion
   Propionate (n-C3:0) [extracellular space] → Propionate (n-C3:0) [cytosol]

88. 4-Pyridoxal secretion
   4-Pyridoxate [cytosol] + ATP [cytosol] + H2O [cytosol] ⇌ 4-Pyridoxate [extracellular space] + ADP [cytosol] + H+ [cytosol] + Phosphate [cytosol]

89. Putrescine transport in via proton symport, reversible
   H+ [extracellular space] + Putrescine [extracellular space] ⇌ H+ [cytosol] + Putrescine [cytosol]

90. Spermidine transport
   H+ [extracellular space] + Spermidine [extracellular space] ⇌ H+ [cytosol] + Spermidine [cytosol]

91. Ornithine transport via diffusion
   Ornithine [extracellular space] ⇌ Ornithine [cytosol]

92. ARGtiDF
   L-Arginine [extracellular space] ⇌ L-Arginine [cytosol]
   Genes: AAT1 [PF3D7_0629500] or PF3D7_1208400 or ICM1 [PF3D7_1231400] or PF3D7_0209600 or GEP1 [PF3D7_0515500] or PF3D7_1132500

93. Arginine/Lysine exchanger (Arg in)
   L-Arginine [cytosol] + L-Lysine [extracellular space] → L-Arginine [extracellular space] + L-Lysine [cytosol]
   Genes: ICM1 [PF3D7_1231400] or PF3D7_1208400 or AAT1 [PF3D7_0629500] or GEP1 [PF3D7_0515500] or PF3D7_0209600 or PF3D7_1132500

94. Oxidized glutathione irreversible active transport (rbc)
   ATP [cytosol] + Oxidized glutathione [cytosol] + H2O [cytosol] → ADP [cytosol] + Oxidized glutathione [extracellular space] + H+ [cytosol] + Phosphate [cytosol]
   Genes: MRP1 [PF3D7_0112200] or MRP2 [PF3D7_1229100]

95. Oxidized glutathione irreversible uniport
   Oxidized glutathione [extracellular space] ⇌ Oxidized glutathione [cytosol]
   Genes: MRP1 [PF3D7_0112200] or MRP2 [PF3D7_1229100]

96. ATP-binding Cassette (ABC) TCDB:3.A.1.208.15
   ATP [cytosol] + Reduced glutathione [cytosol] + H2O [cytosol] → ADP [cytosol] + Reduced glutathione [extracellular space] + H+ [cytosol] + Phosphate [cytosol]
   Genes: MRP1 [PF3D7_0112200] or MRP2 [PF3D7_1229100]

97. Glutathione transport
   Reduced glutathione [extracellular space] ⇌ Reduced glutathione [cytosol]
   Genes: MRP1 [PF3D7_0112200] or MRP2 [PF3D7_1229100]

Genes: FT2, AAT1, PF3D7_1208400, ICM1, PF3D7_0209600, GEP1, PF3D7_1132500, NT1, PF3D7_0210300, PF3D7_0926400, ZIP1, MRP1, MRP2, HT1, SulP, AQP, PIC, PiT, PF3D7_1104800, NT4, NT2, NT3